Organism: Homo sapiens
Source: miRTarBase
Content: experimentally tested microRNA to target interactions; genes are those of the organism named

Weak evidence from HITS-CLIP, PMID 19536157 (7):
FSCN1 RAB15 SUSD2 SNN IGF2 YWHAH-AS1 FLYWCH2

Weak evidence from HITS-CLIP, PMID 23313552 (3):
LDHD, RBM41, UACA

Weak evidence from HITS-CLIP, PMID 23824327 (7):
NKX2-3, ARHGAP35, MOB3C, SYT7, PITX1, FADS1, SPTY2D1

Weak evidence from HITS-CLIP, PMID 27418678 (1):
COPS7B

Weak evidence from PAR-CLIP, PMID 20371350 (6):
SMCR8, FRMPD4, ICAM5, JUND, CCDC47, LSM3

Weak evidence from PAR-CLIP, PMID 22012620 (1):
- APOBEC3D (apolipoprotein B mRNA editing enzyme catalytic subunit 3D)

Weak evidence from PAR-CLIP, PMID 22100165 (1):
- FBXO48 (F-box protein 48)

Weak evidence from PAR-CLIP, PMID 23446348 (2):
COX6B1, PPP3R1

Weak evidence from PAR-CLIP, PMID 23592263 (7):
DLX2, CYP2B6, CPNE5, KCNK3, DTX2, C3orf36, NXN

Weak evidence from PAR-CLIP, PMID 24398324 (2):
VAV3, TMEM127

Weak evidence from PAR-CLIP, PMID 26701625 (3):
BCL9L, FAM53B, GIPC1

Weak evidence from PAR-CLIP, PMID 27292025 (1):
DFFA

microRNA: hsa-miR-4707-5p
